Text mining of the figure suggests these Homo sapiens genes: GC, REV1, AFA

Caption: Model for avoidance of APOBEC-induced lesions ahead of lagging strand DNA synthesis. (A) Single stranded DNA in the lagging strand template contain cytidines susceptible for APOBEC-induced deamination. These dU are excised by Ung1 ahead of the replicative polymerase, generating a fork-stalling abasic site (denoted as AP). The majority of these lesions are bypassed in an error-free manner by template switching, which is dependent on Ubc13, Mms2, Rad5 and Mph1. Some abasic sites are bypassed via the error-prone TLS pathway, dependent on Rev1 and polymerase ζ. Here, Ubc13 and Rad5 influence polymerase choice by promoting Rev1-mediated dC insertion, resulting in G to C substitutions. Alternatively, A-rule insertion by a different polymerase results in G to A substitutions. (B) Following end resection, cytidines on the non-resected DNA strand are exposed to APOBEC activity. These dU are excised by Ung1, generating abasic sites. During gap-fill synthesis, the polymerase stalls at the abasic sites. At this point, the lesion is predominantly bypassed through Mph1-dependent error-free template switch, potentially using its sister chromatid as a template or through error-prone TLS, dependent on Rev1 and polymerase ζ. As with (A), Ubc13 promotes Rev1 cytidine transferase activity during TLS, however, Ubc13-mediated polyubiquitination of PCNA is unnecessary for initiating error-free template switching.
Paper: Avoidance of APOBEC3B-induced mutation by error-free lesion bypass. James I. Hoopes, et al. Nucleic Acids Res. 2017 May 19;45(9):5243-5254. PMC5605239, Figure 6
Pathway figure: Model for avoidance of APOBEC-induced lesions ahead of lagging strand DNA synthesis
